MNXR187688: hapalindole H synthase

Reaction: hapalindole H = 3-geranyl-3-[(Z)-2-isocyanoethenyl]-1H-indole
Mass and charge balanced.
EC numbers: 5.5.1.31 (hapalindole H synthase)

The same reaction in each source database:
- ModelSEED rxn47881: 3-geranyl-3-[(Z)-2-isocyanoethenyl]-1H-indole = hapalindole H
